Schematic presentation of the different mammalian MAP kinase pathways
Tumour promoting and suppressing roles of the atypical MAP kinase signalling pathway ERK3/4-MK5. Sergiy Kostenko, et al. J Mol Signal. 2012;7:9-9. PMC3419095, Figure 1

Schematic presentation of the different mammalian MAP kinase pathways. The conventional MAP kinase pathways, represented by the MEK/ERK, JNK, p38MAPK, and MEK5/ERK5 pathways, consist of a module of three kinases that subsequently phosphorylate and active each other. The MAPK kinase kinase (MAP3K) phosphorylates MAPK kinase (MAP2K), which in turn phosphorylates MAPK. Downstream of MAPK are substrates including other protein kinases referred to as MAPK-activated protein kinases (MAPKAPK). The atypical pathways include ERK3, ERK4, ERK7, ERK8, and NLK. MAPKs can converge to different MAPKAPK as shown in this figure.
